Curated chemical-gene interactions, Comparative Toxicogenomics Database
Organism: Vertebrata

The compound results in decreased activity of protein:
- FDPS (PMID 26073627)

Compound: Alendronate (MeSH D019386)
